9 reactions in ModelSEED biochemistry, ordered through shared intermediates.

1. ATP:2,3-dihydroxybenzoate adenylyltransferase (rxn01093): ATP + H+ + 2,3-Dihydroxybenzoate <=> PPi + (2,3-Dihydroxybenzoyl)adenylate. EC 2.7.7.58
2. unnamed reaction (rxn45500): (2,3-Dihydroxybenzoyl)adenylate + ACP <=> AMP + 2 H+ + 2,3-dihydroxybenzoate-VibB
3. unnamed reaction (rxn44083): 2,3-dihydroxybenzoate-VibB + L-Threonyl-Threonyl-Carrier-Proteins <=> ACP + DHB-threonyl-Threonyl-Carrier-Proteins
4. RXN-9377.c (rxn25529): ATP + H+ + L-Threonine <=> PPi + L-threonyl-AMP
5. unnamed reaction (rxn48458): ACP + L-threonyl-AMP <=> AMP + H+ + L-Threonyl-Threonyl-Carrier-Proteins
6. unnamed reaction (rxn46559): H2O + DHB-methyloxazolinyl-BasB <=> DHB-threonyl-Threonyl-Carrier-Proteins
7. unnamed reaction (rxn48121): NADPH + O2 + H+ + Histamine => H2O + NADP + N-hydroxyhistamine. EC 1.14.13.M66
8. unnamed reaction (rxn44995): N-hydroxyhistamine + DHB-methyloxazolinyl-BasB <=> ACP + acinetobactin
9. unnamed reaction (rxn42659): acinetobactin <=> acinetobactin

Name of this MetaCyc pathway: acinetobactin biosynthesis
Classes: Siderophore Biosynthesis; Secondary Metabolite Biosynthesis